deguelin
Gallus gallus, Comparative Toxicogenomics Database, MeSH C107676

Effects on cell and tissue processes:
- deguelin inhibits the reaction [OVAL protein results in increased mucus secretion], in Lung, Bronchi, Epithelium (PMID 28529457)
